Organism: Pseudomonas aeruginosa PAO1
Location: Cytoplasmic
General function: cellular lipid metabolic process, metabolic process
Specific function: oxidoreductase activity

## Gene Ontology
Component: Gram-negative-bacterium-type cell wall
Function: oxidoreductase activity
Process: cellular lipid metabolic process; metabolic process

Protein: beta-ketoacyl reductase (rhlG, PA3387)